Cytosolic isoprenoid biosynthetic pathway
Inhibition of Squalene Synthase and Squalene Epoxidase in Tobacco Cells Triggers an Up-Regulation of  3-Hydroxy-3-Methylglutaryl Coenzyme A Reductase. Laurent F. Wentzinger, et al. Plant Physiol. 2002 Sep;130(1):334-346. PMC166566, F1

Cytosolic isoprenoid biosynthetic pathway. Cytosolic isoprenoids are synthesized from acetyl CoA via the intermediate formation of MVA. IPP, Isopentenyl diphosphate; DMAPP, dimethylallyl diphosphate; IPA, isopentenyl adenine; and UQ, ubiquinone. Sq and Tb inhibit SQS and SE, respectively.
